pyruvate fermentation to ethanol III

Organisms with evidence: Sulfurisphaera tokodaii str. 7, Methanothermobacter thermautotrophicus str. Delta H, Thermotoga maritima, Trichomonas vaginalis, Clostridium acetobutylicum, Hydrogenobacter thermophilus, Pyrococcus furiosus, Methanococcus maripaludis, Chlamydomonas reinhardtii, Pseudomonas putida F1, Clostridium acetobutylicum ATCC 824, Escherichia coli str. K-12 substr. MG1655, Salmonella enterica subsp. enterica serovar Typhimurium str. LT2, Pseudomonas sp. CF600, Bilophila wadsworthia, Corynebacterium glutamicum ATCC 13032, Saccharomyces cerevisiae, Zea mays, Homo sapiens, Cupriavidus pinatubonensis JMP134, Streptococcus mutans, Solanum tuberosum, Lathyrus oleraceus, Nicotiana tabacum
Source: MetaCyc

Reaction steps:
1. pyruvate + coenzyme A + 2 oxidized ferredoxin [iron-sulfur] cluster <=> acetyl-CoA + CO2 + 2 reduced ferredoxin [iron-sulfur] cluster + H+ (EC 1.2.7.1; PYRUFLAVREDUCT-RXN)
   enzyme: pyruvate:ferredoxin oxidoreductase [Sulfolobus tokodaii], encoded by ST2300 (P72578); cofactors: a [4Fe-4S] iron-sulfur cluster, thiamine diphosphate, Mg2+
   enzyme: pyruvate synthase [Methanothermobacter thermautotrophicus], encoded by porA (MTH_1739) + porB (MTH_1738) + porC (MTH_1740) + porD (MTH_1740.1); cofactors: a [4Fe-4S] iron-sulfur cluster
   enzyme: pyruvate:ferredoxin oxidoreductase, gene not recorded; cofactors: thiamine diphosphate
   enzyme: pyruvate synthase, gene not recorded
   enzyme: pyruvate:ferredoxin oxidoreductase, gene not recorded (protein α subunit + β subunit); cofactors: a [4Fe-4S] iron-sulfur cluster, thiamine diphosphate; inhibited by coenzyme A (competitive)
   enzyme: pyruvate-ferredoxin oxidoreductase, gene not recorded
   enzyme: pyruvate:ferredoxin oxidoreductase [Thermotoga maritima], encoded by porA (TM_0017) + porB (TM_0018) + porC (TM_0015) + porD (TM_0016); cofactors: a [2Fe-2S] iron-sulfur cluster, a [4Fe-4S] iron-sulfur cluster, thiamine diphosphate; inhibited by nitrite
   enzyme: pyruvate:ferredoxin oxidoreductase [Trichomonas vaginalis], encoded by pfoA (Q27088); cofactors: a [4Fe-4S] iron-sulfur cluster, thiamine diphosphate; inhibited by acetyl-CoA (competitive)
   enzyme: pyruvate synthase [Clostridium acetobutylicum], encoded by pfoA (Q97GY6); cofactors: thiamine diphosphate; inhibited by coenzyme A
   enzyme: pyruvate-ferredoxin oxidoreductase, gene not recorded (protein pyruvate-ferredoxin oxidoreductase subunit); cofactors: thiamine, an iron-sulfur cluster
   enzyme: pyruvate:ferredoxin oxidoreductase [Hydrogenobacter thermophilus], encoded by porA (Q9LBF9) + porB (Q9LBF8) + porG (Q9LBF7) + porD (Q9LBG0)
   enzyme: pyruvate ferredoxin oxidoreductase, gene not recorded (protein pyruvate ferredoxin oxidoreductase α subunit + pyruvate ferredoxin oxidoreductase β subunit + pyruvate ferredoxin oxidoreductase δ subunit + pyruvate ferredoxin oxidoreductase γ subunit)
   enzyme: pyruvate:ferredoxin oxidoreductase, gene not recorded
   enzyme: pyruvate synthase [Pyrococcus furiosus], encoded by porG, porD, porB, porA
   enzyme: pyruvate synthase [Hydrogenobacter thermophilus], encoded by porE
   enzyme: pyruvate synthase [Methanococcus maripaludis], encoded by porD, porC, porB, porA
   enzyme: pyruvate synthase [Chlamydomonas reinhardtii], encoded by PFR1
2. acetyl-CoA + NADH + H+ <=> acetaldehyde + coenzyme A + NAD+ (EC 1.2.1.10; ACETALD-DEHYDROG-RXN)
   enzyme: acylating aldehyde dehydrogenase [Pseudomonas putida], encoded by todI (Q51949)
   enzyme: acetaldehyde dehydrogenase [Clostridium acetobutylicum], encoded by adhE (CA_P0162)
   enzyme: acetaldehyde dehydrogenase [Escherichia coli], encoded by adhE (b1241); cofactors: Fe2+; activated by a thiol, 3-pyridinecarboxaldehyde adenine dinucleotide, NAD+; inhibited by AMP (competitive), guaiacol, ADP-D-ribose, benzaldehyde (competitive), AMP; located in cytosol
   enzyme: acetaldehyde dehydrogenase (acetylating) [Salmonella enterica], encoded by eutE (STM2463)
   enzyme: acetaldehyde dehydrogenase (acetylating) [Escherichia coli], encoded by mhpF (b0351); inhibited by acetaldehyde (competitive); located in cytosol
   enzyme: acetaldehyde dehydrogenase [Chlamydomonas reinhardtii], encoded by ADH1 (A8JI07); located in chloroplast
   enzyme: acetaldehyde dehydrogenase [Escherichia coli], encoded by eutE (b2455); located in cytosol
   enzyme: acetaldehyde dehydrogenase, gene not recorded
   enzyme: aldehyde dehydrogenase, gene not recorded
   enzyme: acetaldehyde dehydrogenase (acylating) [Pseudomonas sp. CF600], encoded by dmpF (Q52060)
   enzyme: acetaldehyde dehydrogenase (acetylating) [Bilophila wadsworthia], encoded by adhE (HMPREF0179_00640)
   enzyme: acetaldehyde dehydrogenase [Pseudomonas putida], encoded by cmtH
3. acetaldehyde + NADH + H+ <=> ethanol + NAD+ (EC 1.1.1.1; ALCOHOL-DEHYDROG-RXN)
   enzyme: alcohol dehydrogenase, gene not recorded
   enzyme: alcohol dehydrogenase [Clostridium acetobutylicum], encoded by adhE (CA_P0162)
   enzyme: ethanol dehydrogenase [Corynebacterium glutamicum], encoded by fadH (Q8NTI8); activated by Zn2+; inhibited by EDTA
   enzyme: alcohol dehydrogenase [Saccharomyces cerevisiae], encoded by ADH5 (YBR145W)
   enzyme: alcohol dehydrogenase [Zea mays], encoded by ADH1 (P00333)
   enzyme: alcohol dehydrogenase [Chlamydomonas reinhardtii], encoded by ADH1 (A8JI07); located in chloroplast
   enzyme: ethanol dehydrogenase [Saccharomyces cerevisiae], encoded by ADH1 (YOL086C), ADH3 (YMR083W), ADH2 (YMR303C)
   enzyme: ethanol:NAD+ oxidoreductase [Homo sapiens], encoded by ADH1B (P00325); inhibited by N-isopropylformamide, a sulfoxide, 4-methylpyrazole
   enzyme: ethanol dehydrogenase, gene not recorded
   enzyme: ethanol dehydrogenase [Ralstonia eutropha], encoded by furX (Q46UZ9)
   enzyme: NAD-dependent alcohol dehydrogenase [Streptococcus mutans], encoded by adhE (P72480)
   enzyme: ethanol dehydrogenase [Escherichia coli], encoded by adhE (b1241); cofactors: Fe2+; activated by 3-pyridinecarboxaldehyde adenine dinucleotide, NAD+, a thiol; inhibited by AMP, ADP-D-ribose, AMP (competitive), guaiacol, benzaldehyde (competitive); located in cytosol
   enzyme: alcohol dehydrogenase [Solanum tuberosum], encoded by ADH1 (P14673)
   enzyme: ethanol dehydrogenase [Escherichia coli], encoded by adhP (b1478); inhibited by 4-methylpyrazole (noncompetitive), pyrazole (noncompetitive); located in cytosol
   enzyme: alcohol dehydrogenase, gene not recorded; inhibited by pyrazole
   enzyme: alcohol dehydrogenase [Pisum sativum], encoded by adh (P12886)
   enzyme: alcohol dehydrogenase [Nicotiana tabacum], encoded by ADH2 (Q6IVK8)
   enzyme: alcohol dehydrogenase [Salmonella enterica], encoded by eutG

Genes (25): ST2300, porA, porB, porC, porD, pfoA, porG, porE, PFR1, todI, adhE, eutE, mhpF, ADH1, dmpF, cmtH, fadH, ADH5, ADH1B, ADH3, furX, adhP, adh, ADH2, eutG

Identifier: PWY-6587
Synonyms: pyruvic acid fermentation to ethanol III
Pathway class: Pyruvate Fermentation to Ethanol
Part of: superpathway of Clostridium acetobutylicum solventogenic fermentation; superpathway of Clostridium acetobutylicum acidogenic and solventogenic fermentation
Linked pathways: pyruvate -> glycolysis I (from glucose 6-phosphate)
Expected taxonomic range: Bacteria
